(carboxyethyl)arginine beta-lactam-synthase (EC 6.3.3.4): catalytic mechanism

Asparagine synthetase B catalyses the ATP-dependent conversion of aspartate to asparagine [PMID: 11551215]. This enzyme is a homodimer, with each monomer composed of a glutaminase domain and a synthetase domain. It forms part of the pathway for the biosythesis of the beta-lactamase inhibitor clavulanate in Streptomyces clavuligerus. This entry represents the reaction occuring in the synthetase domain in which the L-N2-(2-carboxyethyl)arginine is first converted into an acyl-AMP by reaction with ATP and loss of diphosphate, and that the beta-lactam ring is then formed by the intramolecular attack of the beta-nitrogen on the activated carboxy group [PMID:9689037].
Reference protein: Carboxyethyl-arginine beta-lactam-synthase, bls (P0DJQ7) of Streptomyces clavuligerus
Reaction: ATP(4-) (CHEBI:30616) + N(2)-(2-carboxyethyl)-L-arginine dizwitterion (CHEBI:57304) => adenosine 5'-monophosphate(2-) (CHEBI:456215) + deoxyamidinoproclavaminic acid zwitterion (CHEBI:57303) + hydron (CHEBI:15378) + diphosphate(3-) (CHEBI:33019)

Catalytic residues:
- Glu382 (Glu382 in PDB 1mb9 chain A, CATH 3.40.50.620): electrostatic stabiliser, hydrogen bond donor, increase acidity, increase basicity
- Tyr348 (Tyr348 in PDB 1mb9 chain A, CATH 3.40.50.620): hydrogen bond acceptor, hydrogen bond donor, proton acceptor, proton donor
- Lys443 (Lys443 in PDB 1mb9 chain A, CATH 3.40.50.620): electrostatic stabiliser, hydrogen bond donor

Mechanism proposal 1 (rating 3 of 3): The L-N2-(2-carboxyethyl)arginine substrate initiates a nucleophilic attack on the alpha-phosphate of ATP in a substitution reaction. The beta-lactam ring is then formed by the intramolecular attack of the beta-nitrogen on the activated carboxy group. It is worth noting that in this protein the Gly-Tyr dyad is actually in the reverse of the "normal" protonation state, i.e. Glu is neutral and Tyr is negatively charged [PMID:19371088].
Step 1. The L-N2-(2-carboxyethyl)arginine substrate initiates a nucleophilic attack on the alphs-phosphate of ATP in a substitution reaction.
Step 2. Tyr348 deprotonates the immine, which initiates a nucleophilic attack on the carbonyl carbon next to the phosphate group in a substitution reaction. The leaving phosphate group deprotonates the newly formed beta-lactam. It is thought that this is a concerted mechanism which proceeds via a tetrahedral transition state, instead of the stabilised intermediate [PMID:12409610].
Step 3. Water deprotonates Tyr348 in an inferred return step.
Chemical components: cyclisation, inferred reaction step, overall product formed, bimolecular nucleophilic substitution, native state of enzyme regenerated, intermediate collapse, overall reactant used, intermediate formation, proton transfer
References: The catalytic cycle of -lactam synthetase observed by x-ray crystallographic snapshots (PMID:12409610); A Conserved Lysine in β-Lactam Synthetase Assists Ring Cyclization: Implications for Clavam and Carbapenem Biosynthesis (PMID:19882698); A Conserved Tyrosyl−Glutamyl Catalytic Dyad in Evolutionarily Linked Enzymes: Carbapenam Synthetase and β-Lactam Synthetase (PMID:19371088); Engineering the synthetic potential of β-lactam synthetase and the importance of catalytic loop dynamics. (PMID:23616913)
